Curated chemical-gene interactions, Comparative Toxicogenomics Database
Organism: Rattus norvegicus

Effects on cell and tissue processes:
- the compound inhibits the reaction [3,4-Dichloro-N-methyl-N-(2-(1-pyrrolidinyl)-cyclohexyl)-benzeneacetamide, (trans)-Isomer results in increased positive regulation of urine volume] (PMID 1356599)
- the compound inhibits the reaction [3,4-Dichloro-N-methyl-N-(2-(1-pyrrolidinyl)-cyclohexyl)-benzeneacetamide, (trans)-Isomer results in increased positive regulation of urine volume], in Urine (PMID 1685782)
- the compound inhibits the reaction [Amphetamine results in increased positive regulation of urine volume] (PMID 1356599)
- the compound inhibits the reaction [Amphetamine results in increased positive regulation of urine volume], in Urinary Tract (PMID 1981172)
- the compound results in decreased positive regulation of urine volume (PMID 1356599)
- [Morphine co-treated with the compound] inhibits the reaction [3,4-Dichloro-N-methyl-N-(2-(1-pyrrolidinyl)-cyclohexyl)-benzeneacetamide, (trans)-Isomer results in increased positive regulation of urine volume] (PMID 1356599)
- [Morphine co-treated with the compound] inhibits the reaction [Amphetamine results in increased positive regulation of urine volume] (PMID 1356599)
- [Naloxone co-treated with the compound] inhibits the reaction [3,4-Dichloro-N-methyl-N-(2-(1-pyrrolidinyl)-cyclohexyl)-benzeneacetamide, (trans)-Isomer results in increased positive regulation of urine volume] (PMID 1356599)
- [Naloxone co-treated with the compound] inhibits the reaction [Amphetamine results in increased positive regulation of urine volume] (PMID 1356599)

Compound: dapiprazole (MeSH C035289)
